Caption: Schematic depicting the model of RyR1-dependent signaling pathways in DC. KCl released from dead cells in the vicinity of DCs causes membrane depolarization, which is sensed by the DHPR voltage sensor. Alternatively, interaction of T cells with iDC, strong enough to activate an increase in the [Ca2+]i via release from intracellular stores and activation of Ca2+ influx, is accompanied by efflux of K+ to repolarize the T cell membrane potential. This K+ is released onto the iDCs and can be sensed by the DHPR. This leads to activation of the RyR1 signaling pathway causing the rapid expression of MHC class II molecules onto the surface of iDCs. The latter molecules could be loaded with antigenic peptides and interact in situ with T cells to initiate an early and rapid specific immune response. TCR, T cell receptor; CRAC, Ca2+ release activated Ca2+ channel.
Paper: Ryanodine Receptor Activation by Cav1.2 Is Involved in  Dendritic Cell Major Histocompatibility Complex Class II Surface  Expression. Mirko Vukcevic, et al. J Biol Chem. 2008 Dec 12;283(50):34913-34922. PMC3259872, F6
Pathway figure: Schematic depicting the model of RyR1-dependent signaling pathways in  DC
